Organism: Homo sapiens

Regulation collected from pathway and interaction resources:
1. Signalling regulators without a cited paper, each inhibits [this complex]: CDKN1B [KEGG-MEDICUS]

Intercellular roles and location: intracellular

Target: CCNA1+CDK2
Identifier: complex of P24941_P78396